Dichlorodiphenyl Dichloroethylene
Pusa sibirica, Comparative Toxicogenomics Database, MeSH D003633

Dichlorodiphenyl Dichloroethylene results in increased activity of protein:
- NR1I3 (PMID 19746742)

Dichlorodiphenyl Dichloroethylene results in increased expression of mRNA:
- NR1I3 (PMID 16929008)
